MNXR155019: Transport of 3-Ureidopropionate

Reaction: 3-(carbamoylamino)propanoate [side 1] = 3-(carbamoylamino)propanoate [side 2]
Mass and charge balanced. Transport between compartments.

The same reaction in each source database:
- BiGG CALAtr (Transport of 3-Ureidopropionate): N-Carbamoyl-beta-alanine [cytosol] = N-Carbamoyl-beta-alanine [extracellular]
- BiGG EX_cala_e (Exchange of N-Carbamoyl-Beta-Alaninate): N-Carbamoyl-beta-alanine [model boundary] = N-Carbamoyl-beta-alanine [extracellular]
- VMH CALAtr: N-carbamoyl-beta-alaninate [extracellular] => N-carbamoyl-beta-alaninate [cytosol]
